Organism: Clostridium kluyveri (strain NBRC 12016)

Sub-pathway: L-leucine from 3-methyl-2-oxobutanoate
Step 1 of 4: 2-isopropylmalate synthase, gene leuA (CKR_1895), UniProt B9E371, EC 2.3.3.13
  3-methyl-2-oxobutanoate + acetyl-CoA + H2O = (2S)-2-isopropylmalate + CoA + H(+) [RHEA:21524]
  Cofactors: Mn(2+)
  Location: Cytoplasm
  Function: Catalyzes the condensation of the acetyl group of acetyl-CoA with 3-methyl-2-oxobutanoate (2-ketoisovalerate) to form 3-carboxy-3-hydroxy-4-methylpentanoate (2-isopropylmalate).
  Evidence for the pathway: by sequence model

Pathway: L-leucine biosynthesis (amino-acid biosynthesis) in Clostridium kluyveri (strain NBRC 12016).
